Relations of Homo sapiens ZRANB1 in Comparative Toxicogenomics Database, through Pathway Commons
This database curates links between chemicals and genes. Its gene-to-gene pairs are inferred by rule, often only because both genes are linked to the same chemical, so the cited papers may not show a direct effect.

ZRANB1 has its state changed by AQP7 [PMID 11972053, 32406909]; AQP9 [PMID 11972053, 19341753, 32406909]; AS3MT [PMID 28537708, 32406909]; CTSL [PMID 23968587, 32406909]; GSTO1 [PMID 16930657, 32406909]; PNP [PMID 12928150, 19248796, 32406909]; SLCO1B1 [PMID 16479312, 32406909].
ZRANB1 is affected by Arsenic Trioxide [PMID 20458559]; CGP 52608 [PMID 28238834]; FR900359 [PMID 37730182]; Lactic Acid [PMID 30851411]; all-trans-retinoic acid [PMID 23724009]; arsenite(3-) [PMID 32406909]; butanal [PMID 26079696]; cadmium dichloride [PMID 21457566]; copper(II) sulfate [PMID 19549813]; formaldehyde [PMID 20655997]; methylmercury chloride [PMID 28001369]; pentanal [PMID 26079696]; phenobarbital [PMID 19159669]; sunitinib [PMID 31533062]; temozolomide [PMID 31758290]; testosterone [PMID 33359661]; urethane [PMID 28818685]; valproic acid [PMID 23179753, 25979313, 28001369, 29154799].
ZRANB1 is in a complex with G3BP1; RORA.